CXA-10
Rattus norvegicus, Comparative Toxicogenomics Database, MeSH C000656258

CXA-10 results in increased expression of mRNA:
- Gclm, Hmox1, Nqo1, Srxn1 (PMID 27012417)

CXA-10 results in increased expression of protein:
- Hmox1 (PMID 27012417)

Effects on cell and tissue processes:
- CXA-10 results in increased glutathione metabolic process, in Astrocytes (PMID 27012417)
- [CXA-10 results in increased glutathione metabolic process] which results in increased abundance of Glutathione, in Astrocytes (PMID 27012417)
- CXA-10 inhibits the reaction [SOD1 protein mutant form results in increased positive regulation of neuron death], in Astrocytes (PMID 27012417)
- NFE2L2 mRNA promotes the reaction [CXA-10 inhibits the reaction [SOD1 protein mutant form results in increased positive regulation of neuron death]], in Astrocytes (PMID 27012417)
